MNXR181488: alcohol dehydrogenase [NAD(P)+]

Reaction: NADP(+) + nerol = (S)-(-)-citronellal + NADPH
Not balanced or not checked.
Compounds:
- NADP(+) (MNXM5; chebi:58349), C21H25N7O17P3, charge -3, SMILES NC(=O)C1=CC=C[N+]([C@@H]2O[C@H](COP(=O)([O-])OP(=O)([O-])OC[C@H]3O[C@@H](N4C=NC5=C4N=CN=C5N)[C@H](OP(=O)([O-])[O-])[C@@H]3O)[C@@H](O)[C@H]2O)=C1
- nerol (MNXM740317; chebi:29452), C10H18O, charge 0, SMILES CC(C)=CCC/C(C)=C\CO
- (S)-(-)-citronellal (MNXM6560; chebi:368), C10H18O, charge 0, SMILES CC(C)=CCC[C@H](C)CC=O
- NADPH (MNXM738702; chebi:57783), C21H26N7O17P3, charge -4, SMILES NC(=O)C1=CN([C@@H]2O[C@H](COP(=O)([O-])OP(=O)([O-])OC[C@H]3O[C@@H](N4C=NC5=C4N=CN=C5N)[C@H](OP(=O)([O-])[O-])[C@@H]3O)[C@@H](O)[C@H]2O)C=CC1
EC numbers: 1.1.1.71 (alcohol dehydrogenase [NAD(P)(+)])

The same reaction in each source database:
- ModelSEED rxn36161 (alcohol dehydrogenase [NAD(P)+]; ALCOHOL-DEHYDROGENASE-NADP+-RXN.c.metaexp.CPD-7978_CPD-7986_NADP_NADPH; alcohol dehydrogenase [NAD(P)]; alcohol:NAD(P)+ oxidoreductase; aldehyde reductase (NADPH/NADH); retinal reductase): NADP + H+ + Nerol = NADPH + (S)-(-)-Citronellal
